MNXR187770: reaction in the MetaNetX namespace

Reaction: D-gluconate + NADP(+) = NADPH
Not balanced or not checked.
Compounds:
- D-gluconate (MNXM341; chebi:18391), C6H11O7, charge -1, SMILES O=C([O-])[C@H](O)[C@@H](O)[C@H](O)[C@H](O)CO
- NADP(+) (MNXM5; chebi:58349), C21H25N7O17P3, charge -3, SMILES NC(=O)C1=CC=C[N+]([C@@H]2O[C@H](COP(=O)([O-])OP(=O)([O-])OC[C@H]3O[C@@H](N4C=NC5=C4N=CN=C5N)[C@H](OP(=O)([O-])[O-])[C@@H]3O)[C@@H](O)[C@H]2O)=C1
- NADPH (MNXM738702; chebi:57783), C21H26N7O17P3, charge -4, SMILES NC(=O)C1=CN([C@@H]2O[C@H](COP(=O)([O-])OP(=O)([O-])OC[C@H]3O[C@@H](N4C=NC5=C4N=CN=C5N)[C@H](OP(=O)([O-])[O-])[C@@H]3O)[C@@H](O)[C@H]2O)C=CC1

The same reaction in each source database:
- ModelSEED rxn48028: NADP + GLCN = NADPH + H+
